# Potassium voltage-gated channel subfamily H member 2 (gene KCNH2, UniProt Q12809, HMDBP02212, locus 7q36.1); also called ERG-1, Eag homolog, Eag-related protein 1, Ether-a-go-go-related gene potassium channel 1, Ether-a-go-go-related protein 1, H-ERG, Voltage-gated potassium channel subunit Kv11.1, hERG-1, hERG1

Organism: Homo sapiens
Location: Membrane; Multi-pass membrane protein
General function: Involved in ion channel activity
Specific function: Pore-forming (alpha) subunit of voltage-gated inwardly rectifying potassium channel. Channel properties are modulated by cAMP and subunit assembly. Mediates the rapidly activating component of the delayed rectifying potassium current in heart (IKr). Isoform 3 has no channel activity by itself, but modulates channel characteristics when associated with isoform 1
Domains: PAS (PF00989), cNMP_binding (PF00027), Ion_trans (PF00520)

## Associated metabolites
Cyclic AMP; Verapamil; Potassium; Dofetilide (PMID 10648647, 10712445, 11166283, 11698075, 11723241, 11752352, 9486667, 15548764); Amsacrine (PMID 15148258); Ibutilide (PMID 15266014, 16291873, 17497253, 16076272, 11602820, 15926871); Terfenadine (PMID 11752352, 15102940, 20636881); Prazosin (PMID 15098086); Sotalol (PMID 10931813, 11090546, 15673388, 16076272, 16686685); Doxazosin (PMID 15098086); Cisapride (PMID 10510456, 12209010, 15967876, 17408310, 9374794); Astemizole (PMID 10376921, 10422790, 10444235, 11575008, 15272206); O-Desmethylverapamil (D-702) (PMID 17588331, 16507347, 15814090, 15135665, 15892662, 19125880); Thioridazine (PMID 17056009); Quinidine (PMID 10028924, 15125690, 15673388, 15821840, 16041196, 18582585); Pimozide (PMID 10762666, 11296551, 11377395, 11511086); Miconazole (PMID 8760033, 15778703); 8-Hydroxycarvedilol (PMID 11164846, 16314852); Terazosin (PMID 15098086); Propafenone (PMID 11330342, 12618228, 11752352); Halofantrine (PMID 10952689, 12176129); Sertindole (PMID 9694935, 11511086, 11689132)

## Pathways
Acebutolol Action Pathway (SMP00296); Alprenolol Action Pathway (SMP00297); Amiodarone Action Pathway (SMP00665); Amlodipine Action Pathway (SMP00376); Arbutamine Action Pathway (SMP00664); Atenolol Action Pathway (SMP00298); Betaxolol Action Pathway (SMP00299); Bevantolol Action Pathway (SMP00668); Bisoprolol Action Pathway (SMP00300); Bopindolol Action Pathway (SMP00657); Bupranolol Action Pathway (SMP00670); Carteolol Action Pathway (SMP00658); Carvedilol Action Pathway (SMP00367); Diltiazem Action Pathway (SMP00359); Disopyramide Action Pathway (SMP00325); Dobutamine Action Pathway (SMP00662); Epinephrine Action Pathway (SMP00661); Esmolol Action Pathway (SMP00301); Felodipine Action Pathway (SMP00377); Flecainide Action Pathway (SMP00331); Fosphenytoin (Antiarrhythmic) Action Pathway (SMP00326); Ibutilide Action Pathway (SMP00332); Isoprenaline Action Pathway (SMP00663); Isradipine Action Pathway (SMP00378); Labetalol Action Pathway (SMP00368); Levobunolol Action Pathway (SMP00666); Lidocaine (Antiarrhythmic) Action Pathway (SMP00328); Metipranolol Action Pathway (SMP00667); Metoprolol Action Pathway (SMP00302); Mexiletine Action Pathway (SMP00329); Muscle/Heart Contraction (SMP00588); Nadolol Action Pathway (SMP00303); Nebivolol Action Pathway (SMP00366); Nifedipine Action Pathway (SMP00379); Nimodipine Action Pathway (SMP00380); Nisoldipine Action Pathway (SMP00381); Nitrendipine Action Pathway (SMP00382); Oxprenolol Action Pathway (SMP00304); Penbutolol Action Pathway (SMP00305); Phenytoin (Antiarrhythmic) Action Pathway (SMP00327); Pindolol Action Pathway (SMP00306); Practolol Action Pathway (SMP00669); Procainamide (Antiarrhythmic) Action Pathway (SMP00324); Propranolol Action Pathway (SMP00307); Quinidine Action Pathway (SMP00323); Sotalol Action Pathway (SMP00660); Timolol Action Pathway (SMP00659); Tocainide Action Pathway (SMP00330); Verapamil Action Pathway (SMP00375)

## Gene Ontology
Component: cell part; membrane
Function: voltage-gated potassium channel activity; potassium channel activity; transmembrane transporter activity; cation channel activity; ion channel activity; protein kinase activity; substrate-specific transmembrane transporter activity; ion transmembrane transporter activity; catalytic activity; transferase activity; transferase activity, transferring phosphorus-containing groups; kinase activity; molecular transducer activity; signal transducer activity; transporter activity; two-component sensor activity; protein histidine kinase activity
Process: potassium ion transport; biological regulation; regulation of biological process; regulation of metabolic process; regulation of macromolecule metabolic process; regulation of gene expression; regulation of transcription; regulation of transcription, dna-dependent; regulation of cellular process; signal transduction; signaling process; monovalent inorganic cation transport; establishment of localization; transport; transmembrane transport; ion transport; cation transport; two-component signal transduction system (phosphorelay); signal transmission

## References
PMID 15489334, PMID 19690332, PMID 11374908, PMID 8159766, PMID 9600240, PMID 12431979, PMID 9351462, PMID 9351446, PMID 9765245, PMID 12063277, PMID 10837251, PMID 9230439, PMID 10219239, PMID 9845367, PMID 7889573, PMID 8914737, PMID 8635257, PMID 8877771, PMID 9024139, PMID 9693036, PMID 9544837, PMID 9452080, PMID 10086971, PMID 10220144, PMID 10187793, PMID 10517660, PMID 10735633, PMID 10973849, PMID 10790218, PMID 10862094, PMID 11170080, PMID 12062363, PMID 11997281, PMID 12354768, PMID 12621127, PMID 14676148, PMID 15051636, PMID 15828882, PMID 16922724